Organism: multiple species (generic pathway)

Steps (the source gives no order; links and order are inferred where one step's product is used by another):

1. State transition
Inputs: L-Tryptophan + O2
Outputs: L-5-Hydroxytryptophan
Catalysed by: Tryptophan hydroxylase
Where:
  Tryptophan hydroxylase: family of Homo sapiens TPH1, TPH2; Bos taurus TPH2, TPH1; Caenorhabditis briggsae A0AAE9EDX5; Caenorhabditis elegans tph-1; Danio rerio tph2, tph1a, tph1b; Drosophila melanogaster Trhn; Macaca mulatta TPH2, TPH1; Monodelphis domestica TPH1; Mus musculus Tph2, Tph1; Pan troglodytes TPH1, TPH2; Rattus norvegicus Tph2, Tph1
Followed by: step 2

2. State transition
Inputs: L-5-Hydroxytryptophan
Outputs: 5-Hydroxytryptamine (serotonin) + CO2
Catalysed by: Aromatic L-amino acid decarboxylase
Where:
  Aromatic L-amino acid decarboxylase: family of Homo sapiens DDC; Arabidopsis thaliana TYRDC; Caenorhabditis briggsae A0AAE9JC73, A0AAE9J700; Caenorhabditis elegans hdl-1, basl-1, bas-1, tdc-1; Drosophila melanogaster Ddc, amd; Macaca mulatta DDC; Mus musculus Ddc; Oryza sativa Japonica Group Os10g0380800, TYDC, Os10g0400500; Pan troglodytes DDC; Rattus norvegicus Ddc

Genes (3): DDC, TPH1, TPH2

These steps make up the pathway: 5-Hydroxytryptamine biosynthesis
PANTHER Pathway P04371

No pathway definition